#  predicted pseudouridine 5'-phosphate glycosidase (Pseudouridine-5'-phosphate glycosidase, psuG, UniProt P33025)

Organism: Escherichia coli K-12
EC: 4.2.1.70

## Function
Catalyzes the hydrolysis of pseudouridine 5'-phosphate (PsiMP) to ribose 5-phosphate and uracil. In vitro, can also catalyze the reverse reaction. Catalyzes the hydrolysis of pseudouridine 5'-phosphate (PsiMP) to ribose 5-phosphate and uracil. In vitro, can also catalyze the reverse reaction..

## Reactions catalysed
Pseudouridine 5'-phosphate + Water => Uracil + D-ribofuranose 5-phosphate